# Todralazine
KEGG drug group DG01944

Class
- Cardiovascular agent
- DG02046  Hydrazinophthalazine derivative

Members
- D08613  Todralazine (BAN)
- D01951  Todralazine hydrochloride
- D05034  Todralazine hydrochloride hydrate (JP19)
